Curated chemical-gene interactions, Comparative Toxicogenomics Database
Organism: Homo sapiens

Interactions in context:
- [CYB5A protein co-treated with Heme] promotes the reaction [[CYP3A4 protein co-treated with POR protein co-treated with NADP] results in increased chemical synthesis of the compound] (PMID 22390216)
- CYB5A protein promotes the reaction [[CYP3A4 protein co-treated with POR protein co-treated with NADP] results in increased chemical synthesis of the compound] (PMID 22390216)
- CYP1A1 protein results in increased chemical synthesis of the compound (PMID 22917556)
- CYP1A2 protein results in increased chemical synthesis of the compound (PMID 22917556)
- CYP1B1 protein results in increased chemical synthesis of the compound (PMID 22917556)
- CYP2C19 protein results in increased chemical synthesis of the compound (PMID 22917556)
- CYP2C9 protein mutant form results in increased chemical synthesis of the compound (PMID 22917556)
- CYP2D6 protein mutant form results in increased chemical synthesis of the compound (PMID 22917556)
- CYP2E1 protein results in increased chemical synthesis of the compound (PMID 22917556)
- [[CYP3A4 protein co-treated with NADP] results in increased oxidation of ellipticine] which results in increased chemical synthesis of the compound (PMID 30914192)
- [CYP3A4 protein co-treated with POR protein co-treated with NADP] results in increased chemical synthesis of the compound (PMID 22390216)
- CYP3A4 protein results in increased chemical synthesis of the compound (PMID 22917556)
- Protons inhibits the reaction [[[CYP3A4 protein co-treated with NADP] results in increased oxidation of ellipticine] which results in increased chemical synthesis of the compound] (PMID 30914192)
- [TP53 protein affects the susceptibility to Benzo(a)pyrene] which affects the chemical synthesis of the compound (PMID 29471073)
- TP53 protein results in decreased chemical synthesis of the compound (PMID 29471073)

Effects on cell and tissue processes:
- [[CYP3A4 protein co-treated with NADP] results in increased DNA modification] promotes the reaction [the compound binds to Deoxyguanosine], in Cells, Cultured, Microsomes (PMID 30914192)
- [ellipticine results in increased DNA modification] promotes the reaction [the compound binds to Deoxyguanosine], in Neural Stem Cells, Cell Line, Tumor (PMID 30914192)
- FTL protein inhibits the reaction [[[CYP3A4 protein co-treated with NADP] results in increased DNA modification] promotes the reaction [the compound binds to Deoxyguanosine]], in Cells, Cultured, Microsomes (PMID 30914192)
- FTL protein inhibits the reaction [[ellipticine results in increased DNA modification] promotes the reaction [the compound binds to Deoxyguanosine]], in Neural Stem Cells, Cell Line, Tumor (PMID 30914192)
- Protons inhibits the reaction [[[CYP3A4 protein co-treated with NADP] results in increased DNA modification] promotes the reaction [the compound binds to Deoxyguanosine]], in Cells, Cultured, Microsomes (PMID 30914192)

Compound: 13-hydroxyellipticine (MeSH C517215)
